Aspartyl-tRNA synthetase, cytoplasmic (DPS1, YLL018C, UniProt P04802); also called Aspartate--tRNA ligase, AspRS

Organism: Saccharomyces cerevisiae S288C
EC: 6.1.1.12
Location: Cytoplasm
General function: Involved in nucleotide binding
Specific function: ATP + L-aspartate + tRNA(Asp) = AMP + diphosphate + L-aspartyl-tRNA(Asp)

Reactions
L-Aspartic acid + Adenosine triphosphate + tRNA(Asp) => Adenosine monophosphate + Pyrophosphate + Asp-tRNA(Asp)

Metabolites
Adenosine monophosphate; L-Aspartic acid

Gene Ontology
Component: intracellular part; cytoplasm; cell part
Function: nucleoside binding; purine nucleoside binding; adenyl nucleotide binding; nucleic acid binding; adenyl ribonucleotide binding; aspartate-tRNA ligase activity; ATP binding; ligase activity, forming carbon-oxygen bonds; ligase activity, forming aminoacyl-tRNA and related compounds; catalytic activity; aminoacyl-tRNA ligase activity; nucleotide binding; ligase activity; binding
Process: tRNA aminoacylation for protein translation; macromolecule biosynthetic process; cellular macromolecule biosynthetic process; translation; aspartyl-tRNA aminoacylation; metabolic process; macromolecule metabolic process; cellular macromolecule metabolic process; RNA metabolic process; ncRNA metabolic process; biosynthetic process; tRNA metabolic process; tRNA aminoacylation

References
PMID 3278298, PMID 3513127, PMID 9046100, PMID 9169871, PMID 3902099, PMID 8810043, PMID 2021621, PMID 8248175, PMID 9298649, PMID 14562106, PMID 15665377, PMID 17330950, PMID 17287358, PMID 17563356, PMID 18407956, PMID 2047877, PMID 8313877